Relations of Homo sapiens PPP2CA in Comparative Toxicogenomics Database, through Pathway Commons
This database curates links between chemicals and genes. Its gene-to-gene pairs are inferred by rule, often only because both genes are linked to the same chemical, so the cited papers may not show a direct effect.

PPP2CA changes the state of CDK2 [PMID 21151953]; CXCL8 [PMID 11278485, 22205926]; GSK3B [PMID 28548306]; MAPK1 [PMID 16456541, 17322878, 23775084]; MAPK3 [PMID 16456541, 17322878, 23775084]; SMAD3 [PMID 21151953]; TFE3 [PMID 29945972].
PPP2CA controls expression of APC [PMID 28548306]; BTRC [PMID 28548306]; COL1A1 [PMID 21151953]; CTNNB1 [PMID 28548306, 30567741]; CXCL8 [PMID 22205926]; CXCR4 [PMID 25047463]; CYP2E1 [PMID 30567741]; DNMT1 [PMID 23775084]; TBX3 [PMID 28548306].
PPP2CA has its expression controlled by ATF2 [PMID 23288922]; CREB1 [PMID 23288922]; IGBP1 [PMID 29984889]; JUN [PMID 23288922]; MAP2K1 [PMID 23288922]; NOG [PMID 27188386].
PPP2CA has its state changed by ABCC1 [PMID 12018890, 21655183, 23052202]; ABCC2 [PMID 22000993, 27393157, 29984889, 31348918, 34740672]; ALDH1A1 [PMID 16206244, 27793605]; ALDH1A2 [PMID 10862743, 12547725, 16166285, 16206244, 16368932, 16818722 and 4 more]; ALDH1A3 [PMID 16206244, 16207763, 16836633, 17473173, 17526768, 18831967 and 1 more]; AQP7 [PMID 11972053, 32406909]; AQP9 [PMID 11972053, 15336539, 16968895, 19100828, 19341753, 21655183 and 3 more]; AS3MT [PMID 28537708, 32406909]; CSF3 [PMID 21655183, 22940758]; CTSL [PMID 23968587, 32406909]; CYP26A1 [PMID 16206244, 18059332]; CYP26B1 [PMID 16206244, 29379198]; CYP2D6 [PMID 21402134, 23288922]; CYP2E1 [PMID 15051535, 23288922]; CYP3A4 [PMID 21402134, 23288922]; CYP3A5 [PMID 21402134, 23288922]; GCLC [PMID 18556457, 24962574]; GSTO1 [PMID 16930657, 32406909]; HCAR2 [PMID 16206244, 16386710]; HCAR3 [PMID 16206244, 16386710]; HMOX1 [PMID 16206244, 21660147]; MPO [PMID 1666626, 23288922]; PNP [PMID 12928150, 19248796, 32406909]; PPARG [PMID 16206244]; PPME1 [PMID 7721943, 8396127, 8650216, 10318862, 10600115, 11060018 and 15 more].
PPP2CA has its state changed by PTGDS [PMID 16206244, 16386710]; PTGS1 [PMID 16206244, 16386710]; RDH10 [PMID 16206244, 16982809]; SDR16C5 [PMID 16206244, 27793605]; SLC28A1 [PMID 19139132, 19155497]; SLC2A1 [PMID 17064664, 21655183]; SLC39A8 [PMID 18556457, 24962574]; SLCO1B1 [PMID 16479312, 22000993, 23564645, 27393157, 29984889, 32406909 and 1 more]; SLCO1B3 [PMID 17369605, 22000993, 25456266, 26134461, 27393157, 29984889 and 1 more]; SP1 [PMID 18556457, 24962574].
PPP2CA is affected by 2,4,6-tribromophenol [PMID 31675489]; 3,3',5,5'-tetrabromobisphenol A [PMID 31675489]; 5-azacytidine [PMID 19155497]; Arsenic [PMID 32525701]; Arsenic Trioxide [PMID 21655183, 25047463]; Bisphenol B [PMID 34186270]; Copper [PMID 30911355]; Morroniside [PMID 26836014]; N(alpha)-methyl-L-tryptophan [PMID 31054353]; N-acetyl-L-cysteine [PMID 18703135]; Resveratrol [PMID 23557933]; SB-202190 [PMID 23288922, 34963561]; aflatoxin B1 [PMID 27153756, 32607778]; all-trans-retinoic acid [PMID 16206244]; aristolochic acid A [PMID 33212167]; arsenite(3-) [PMID 32406909]; atrazine [PMID 22378314]; benzo[a]pyrene [PMID 27901495]; cadmium dichloride [PMID 18703135, 24962574]; camptothecin [PMID 25772433]; chelator [PMID 30911355]; chloroquine [PMID 35302183]; cocaine [PMID 12629581]; copper(II) sulfate [PMID 19549813]; curcumin [PMID 31521693].
PPP2CA is affected by daunorubicin [PMID 34963561]; deoxynivalenol [PMID 31863870, 35307453]; diazinon [PMID 22964155]; dicrotophos [PMID 28302478]; dorsomorphin [PMID 27188386]; hydrogen peroxide [PMID 31521693]; hydroquinone [PMID 23288922, 35302183]; imatinib methanesulfonate [PMID 19208803]; methylmercury chloride [PMID 28001369]; microcystin-LR [PMID 27393157, 29984889]; okadaic acid [PMID 15965230, 16059913, 16936753, 21655183, 22205926, 26836014]; paracetamol [PMID 22230336]; phenylmercury acetate [PMID 26272509, 27188386]; pioglitazone [PMID 32589349]; rotenone [PMID 33512557]; sunitinib [PMID 31533062]; tamoxifen [PMID 15590111]; theophylline [PMID 16083514]; uranium atom [PMID 15672453].
PPP2CA is in a complex with AKT1; ATF2; CREB1; G3BP1; IGBP1 [PMID 24484909]; JUN; MTF1; PPP2CB; PPP2R1A [PMID 10681496, 11588171, 12370081, 12506124, 15761952, 18782753]; PPP2R5E; RBL2.